Causal activity model. Organism: Saccharomyces cerevisiae S288C.

1. ubiquitin-protein transferase activity, enabled by CPX-2541 [PMID 36113412]
   occurs in: cytoplasm [PMID 36113412]
   part of: nonfunctional rRNA decay [PMID 36113412]

Gene products: CPX-2541

Model: enabled by CPX-2541 Scer